ybhQ
Escherichia coli K-12 MG1655, RegulonDB 14.5

Location: 824630-825040, forward strand
Promoter sequences: the transcription start is the capital letter

Genes in order:
1. ybhQ (b0791): inner membrane protein YbhQ

Transcription units:
- ybhQ, from promoter ybhQp, start -29 from ybhQ, sequence cggcgtcacaaaaaggtgcggtcttacggaattttccgtaaagttcggtactctgagtaaGtagagataaattcttcagga. Weak evidence.
